Nicotinic acid pathway in Pseudomonas putida KT2440
Subsystem of iJN746, a genome-scale metabolic model of Pseudomonas putida KT2440. It holds 6 reactions.

1. Nicotinic acid 6 Hydroxylase (NACHY)
   Nicotinate + 0.5 O2 -> 6-Hydroxynicotinate  (cytosol)

2. 6 hydroxynicotinic acid monooxygenase (6HNACMO), EC 1.14.13.114
   6-Hydroxynicotinate + 2 H+ + NADH + O2 -> CO2 + 2,5-Dihydroxypyridine + H2O + NAD+  (cytosol)

3. 2 5 dihydroxypyridine dioxygenase (PYRDOX), EC 1.13.11.9
   2,5-Dihydroxypyridine + O2 -> H+ + N-Formyl maleamic acid  (cytosol)

4. N Formyl maleate deformylase (NFMLDF), EC 3.5.1.106
   H2O + N-Formyl maleamic acid -> Formate + H+ + Maleamate  (cytosol)

5. MALMDA, EC 3.5.1.107
   H2O + Maleamate -> H+ + Maleate + Ammonia  (cytosol)

6. Maleate cis trans isomerase (MALEI), EC 5.2.1.1
   Maleate <-> Fumarate  (cytosol)